A compound

## Properties
- Formula: C14H14O
- Exact mass: 198.1045
- Mol weight: 198.2604

The compound described above: 4-Phenethylphenol
KEGG compound C14340
Also called: 4-(2-Phenylethyl)phenol

## Cross-references
- CAS: 6335-83-7
- PubChem: 17395340
- ChEBI: 34378
- NIKKAJI: J102.224E
